methyl parathion degradation

Organism: Mus musculus
Source: MouseCyc (gene list; steps from MetaCyc)

Identifier: PWY-5489
Pathway class: Aromatic Compound Degradation
Expected taxonomic range: Bacteria
References: PMID 16039612, 10394616, 7704828, 1157204

Summary (from the reference record of this pathway):
General Background

Organophosphate pesticides such as parathion and methyl parathionhave been used extensively as insecticides, fungicides, and herbicides. Methyl parathion is used primarily to kill insects on farm crops, especially cotton. It can no longer be used on food crops commonly consumed by children. Methyl parathion is a cholinesterase inhibitor, and exposure to very high levels for a short period in air or water may cause death. Changes in mental state may last several months after exposure has ended. EPA regulations allow 0.002 mg/L of methyl parathion in drinking water.

About This Pathway

A few organisms can degrade methyl-parathion and completely mineralize it. A Pseudomonas putida strain has been documented to degrade both both methyl parathion as a sole carbon and phosphorus source [PMID 7704828]. This organism hydrolyzed methyl-parathion to 4-nitrophenol, which was subsequently degraded via hydroquinone and 1,2,4-benzenetriol to maleyl-acetate. A Pseudomonas strain designated Pseudomonas sp. A3 can use methyl-parathion as a sole carbon, energy, and phosphorus source [PMID 10394616]. The 4-nitrophenol provided carbon and energy, while the other cleavage product, dimethylthiophosphate, was used as a phosphorus source.

Pseudomonas sp. WBC-3 can utilize methyl-parathion as a sole carbon, energy, and nitrogen source [PMID 16039612]. The genes encoding the required enzymes are carried on a 70 kb plasmid designated pZWL0. The mpd gene encoding the methyl-parathion hydrolyzing enzyme has been cloned from this organism and succssfully expressed in Escherichia coli. Interestingly, this gene is completely different from the opd genes encoding parathion hydrolases.

The key enzyme in methyl-parathion degradation is methyl-parathion hydrolase, which has been described in a variety of bacteria.

Unlike the organisms mentioned above, an organism identified as Plesiomonas sp. M6 is able to hydrolyze methyl-parathion to p-nitrophenol, but is not able to degrade p-nitrophenol further. The gene encoding the methyl-parathion hydrolyzing enzyme in this organism has been cloned and succssfully expressed in Escherichia coli [PMID 1157204]. It is almost identical to the plasmid-borne mpd gene cloned from Pseudomonas sp. WBC-3, but is located on the chromosome.

According to at least one publication, dimethylthiophosphate is degraded to methane, phosphate and sulfate, enabling the organism to utilze methyl parathion as the sole phosphorus source [PMID 10394616]. The exact path for this degradation is not known.

Steps:
1. methyl parathion + H2O => 4-nitrophenol + dimethylthiophosphate + 2 H+ (EC 3.1.8.1; RXN-8743)

Genes (1): Pon1
